Text mining of the figure suggests these Homo sapiens genes: LBP, CD14, TLR4, MYD88, IRAK4, TRAF6
Text mining of the figure suggests these Mus musculus genes: Lbp, Cd14, Myd88, Irak4, Traf6

Caption: Toll-like receptor (TLR) 4 signaling pathway
Paper: Phytochemicals targeting Toll-like receptors 4 (TLR4) in inflammatory bowel disease. Wenbin Dai, et al. Chin Med. 2022;17:53. PMC9047385, F1
Pathway figure: Phytochemicals targeting Toll-like receptors 4 (TLR4) in inflammatory bowel disease
